4-tert-octylphenol
Rodentia, Comparative Toxicogenomics Database, MeSH C105260

Effects on cell and tissue processes:
- 4-tert-octylphenol results in increased positive regulation of intracellular estrogen receptor signaling pathway, in Uterus (PMID 30192161)
